Pathway figure: Overexpression of DGAT2 Stimulates Lipid Droplet Formation and Triacylglycerol Accumulation in Bovine Satellite Cells
Paper: PMC9312262
